A mathematical model


Species
- FUCA1: symbol species_0; initial 0; UniProt P04066 FUCA1
- FUT5: symbol species_1; initial 0; UniProt Q11128 FUT5
- B4GALT3: symbol species_2; initial 0; UniProt O60512 B4GALT3
- nLc5Cer: symbol species_3; initial 0
- Lc3Cer: symbol species_4; initial 0
- SSEA-1, Lex-5: symbol species_5; initial 0
- c3da6: symbol species_6; initial 0
- B4GALT4: symbol species_7; initial 0; UniProt O60513 B4GALT4
- Sialosylparagloboside: symbol species_8; initial 0
- FUT2: symbol species_9; initial 0; UniProt Q10981 FUT2
- Sialyl LeX: symbol species_10; initial 0
- FUT1: symbol species_11; initial 0; UniProt P19526 FUT1
- nLc4Cer: symbol species_12; initial 0. ChEBI 17292, Smap 8
- NAGA: symbol species_13; initial 0; UniProt P17050 NAGA
- bb956: symbol species_14; initial 0
- H1 glycolipid, type II antigen: symbol species_15; initial 0
- NeuAcα2-8NeuAcα2-3Galβ1-4GlcNAcβ1-3Galβ1-4Glcβ-Cer: symbol species_16; initial 0
- B3GNT5: symbol species_17; initial 0; UniProt Q9BYG0 B3GNT5
- LacCer: symbol species_18; initial 0
- nLc6Cer
i antigen : symbol species_19; initial 0
- ST3GAL4: symbol species_20; initial 0; UniProt Q11206 ST3GAL4
- B4GALT1: symbol species_21; initial 0; UniProt P15291 B4GALT1
- NEU2: symbol species_22; initial 0; UniProt Q9Y3R4 NEU2
- Type II A antigen: symbol species_23; initial 0

Reactions
1. id273d0f1d (biochemical reaction): nLc4Cer => Sialosylparagloboside
   catalyst: ST3GAL4
   rhea 18914
2. idd5fc7c6 (biochemical reaction): Type II A antigen => H1 glycolipid, type II antigen
   catalyst: NAGA
   rhea 48213
3. id155fe5b5 (biochemical reaction): Sialosylparagloboside => NeuAcα2-8NeuAcα2-3Galβ1-4GlcNAcβ1-3Galβ1-4Glcβ-Cer
4. idc739f638 (biochemical reaction): Lc3Cer => nLc4Cer
   catalyst: c3da6
   rhea 31500
5. idbb475c42 (biochemical reaction): H1 glycolipid, type II antigen => Type II A antigen
6. id8ecf715d (biochemical reaction): LacCer => Lc3Cer
   catalyst: B3GNT5
   rhea 13906
7. id1274f887 (biochemical reaction): nLc4Cer => nLc5Cer
   catalyst: B3GNT5
   rhea 23005
8. id72d5fac3 (biochemical reaction): H1 glycolipid, type II antigen => nLc4Cer
   catalyst: FUCA1
   rhea 48225
9. id95ca22a5 (biochemical reaction): Sialosylparagloboside => nLc4Cer
   catalyst: NEU2
   rhea 47853
10. idb4bc4cc2 (biochemical reaction): SSEA-1, Lex-5 => Sialyl LeX
11. id7fec63c6 (biochemical reaction): nLc4Cer => SSEA-1, Lex-5
   catalyst: FUT5
   rhea 48333
12. id3bd4ee5 (biochemical reaction): nLc4Cer => H1 glycolipid, type II antigen
   catalyst: bb956
   rhea 48305

This is WP5302 (SBML model, repository egonw/lipidmaps-wp-curation).

Publication: PMID 15938018

Ganglio- series of glycosphingolipids, biosynthesis neolacto series glycosphingolipid bisynthesis
[CONVERSION:id10510] Interaction is not connected [BioPax:d66] No pubmed identifier defined for publication: title: Handbook of Glycosyltransferases and Related Genes [BiopaxReference:d66] Publication is invalid.